Decrease of egg production and cummulative fecundity leads to Decrease, Reproduction
Key event relationship 3625, AOP-Wiki
Upstream event: Decrease of egg production and cummulative fecundity
Downstream event: Decrease, Reproduction

Part of:
- Emerging OPFRS reproductive outcome pathway (AOP 595)